Max-Myc (MAX-MYC)
Signalling relations curated in SPIKE. Organism: Homo sapiens.

Complex with members: MAX, MYC
Downstream: Max-Myc activates (+) NBN by transcription regulation [Guerra 2010, PMID 20111719]